Phosphatidylinositol 4-kinase STT4 (STT4, UniProt P37297)

Organism: Saccharomyces cerevisiae S288C
EC: 2.7.1.67

Function
Acts on phosphatidylinositol (PI) in the first committed step in the production of the second messenger inositol 1,4,5,-trisphosphate. STT4 functions in PKC1 protein kinase pathway. - UniProt

Reactions catalysed
PI(18:0/20:4(5Z,8Z,11Z,14Z)) + Phosphate => PIP(18:0/20:4(5Z,8Z,11Z,14Z))